MNXR162663: reaction in the MetaNetX namespace

Reaction: hydrogen sulfide (MNXM1366460) + H2O (WATER) = sulfite (MNXM726339)
Not balanced or not checked.
Compounds:
- hydrogen sulfide (MNXM1366460; chebi:29919), HS, charge -1, SMILES [H][S-]
- H2O (WATER; mnx:WATER), H2O, charge 0, SMILES [H]O[H]
- sulfite (MNXM726339; chebi:17359), O3S, charge -2, SMILES O=S([O-])[O-]

The same reaction in each source database:
- BiGG SFRR: H2O H2O + Hydrogen sulfide = H+ + Sulfite
